MNXR196747: reaction in the MetaNetX namespace

Reaction: 6C-glucosyl-2-hydroxynaringenin = H(+) + isovitexin + H2O
Mass and charge balanced.
Compounds:
- 6C-glucosyl-2-hydroxynaringenin (MNXM1364793; chebi:136786), C21H22O11, charge 0, SMILES O=C(CC(=O)C1=C(O)C=C(O)C([C@@H]2O[C@H](CO)[C@@H](O)[C@H](O)[C@H]2O)=C1O)C1=CC=C(O)C=C1
- H(+) (MNXM1; mnx:PROTON), H, charge 1, SMILES [H+]
- isovitexin (MNXM732874; chebi:58447), C21H19O10, charge -1, SMILES O=C1C=C(C2=CC=C(O)C=C2)OC2=C1C(O)=C([C@@H]1O[C@H](CO)[C@@H](O)[C@H](O)[C@H]1O)C([O-])=C2
- H2O (WATER; mnx:WATER), H2O, charge 0, SMILES [H]O[H]
EC numbers: 4.2.1.M14

The same reaction in each source database:
- MetaCyc RXN-14076: 3-C-glucosyl-2,4,4',6-tetrahydroxydibenzoylmethane => isovitexin + H2O
